Reaction: Adenosyl-cobyrinate-a-c-diamide + triphosphate = Cob-I-yrinate-a-c-diamide + ATP
Not balanced or not checked.
Compounds:
- Adenosyl-cobyrinate-a-c-diamide (MNXM147427; biggM:adcob1nda)
- triphosphate (MNXM332; chebi:18036), O10P3, charge -5, SMILES O=P([O-])([O-])OP(=O)([O-])OP(=O)([O-])[O-]
- Cob-I-yrinate-a-c-diamide (MNXM147452; biggM:cob1nda)
- ATP (MNXM3; chebi:30616), C10H12N5O13P3, charge -4, SMILES NC1=NC=NC2=C1N=CN2[C@@H]1O[C@H](COP(=O)([O-])OP(=O)([O-])OP(=O)([O-])[O-])[C@@H](O)[C@H]1O

The same reaction in each source database:
- BiGG: Inorganic triphosphate + Adenosyl-cobyrinate-a-c-diamide = ATP C10H12N5O13P3 + H+ + Cob-I-yrinate-a-c-diamide

Names: Cob I yrinate a c diamide adenosyltransferase 1

Source identifiers: BiGG COB1NDAAT1
MetaNetX MNXR96816
